hydrogen oxidation I (aerobic) (MetaCyc pathway)

1 reaction in ModelSEED biochemistry, ordered through shared intermediates.

1. H2 + Acceptor <=> Donor-H2
  uptake hydrogenase[ambiguous], rxn26071; EC 1.12.99.6

Classes: Hydrogen Oxidation; Chemoautotrophic Energy Metabolism; Generation of Precursor Metabolite and Energy